Reaction catalysed:
- aceneuramate = aldehydo-N-acetyl-D-mannosamine + pyruvate
Rhea reactions: aceneuramate = aldehydo-N-acetyl-D-mannosamine + pyruvate (RHEA:23296)
Pathways recorded on its proteins:
- Amino-sugar metabolism; N-acetylneuraminate degradation; D-fructose 6-phosphate from N-acetylneuraminate (74)
- Amino-sugar metabolism; N-acetylneuraminate degradation (11)

Swiss-Prot proteins (85 in 83 organisms):
- Actinobacillus pleuropneumoniae serotype 3 (strain JL03): nanA (B0BSI2)
- Actinobacillus pleuropneumoniae serotype 5b (strain L20): nanA (A3N352)
- Actinobacillus pleuropneumoniae serotype 7 (strain AP76): nanA (B3GZ05)
- Bos taurus (Bovine): NPL (Q29RY9)
- Citrobacter koseri (strain ATCC BAA-895 / CDC 4225-83 / SGSC4696): nanA (A8AQB6)
- Clostridium perfringens (strain 13 / Type A): nanA (Q9S4K9)
- Clostridium perfringens (strain ATCC 13124 / DSM 756 / JCM 1290 / NCIMB 6125 / NCTC 8237 / Type A): nanA (Q0TUP8)
- Clostridium perfringens (strain SM101 / Type A): nanA (Q0SWI8)
- Danio rerio (Zebrafish) (Brachydanio rerio): npl (Q6NYR8)
- Enterobacter sp. (strain 638): nanA (A4WF38)
- Escherichia coli (strain 55989 / EAEC): nanA (B7LHT3)
- Escherichia coli (strain ATCC 8739 / DSM 1576 / NBRC 3972 / NCIMB 8545 / WDCM 00012 / Crooks): nanA (B1IQQ4)
- Escherichia coli (strain K12 / DH10B): nanA (B1XHJ8)
- Escherichia coli (strain K12 / MC4100 / BW2952): nanA (C4ZSW3)
- Escherichia coli (strain K12): nanA (P0A6L4)
- Escherichia coli (strain SE11): nanA (B6I1U3)
- Escherichia coli (strain SMS-3-5 / SECEC): nanA (B1LGJ0)
- Escherichia coli (strain UTI89 / UPEC): nanA (Q1R6B5)
- Escherichia coli O127:H6 (strain E2348/69 / EPEC): nanA (B7UJV8)
- Escherichia coli O139:H28 (strain E24377A / ETEC): nanA (A7ZSB8)
- Escherichia coli O157:H7: nanA (P0A6L5)
- Escherichia coli O157:H7 (strain EC4115 / EHEC): nanA (B5YSV2)
- Escherichia coli O1:K1 / APEC: nanA (A1AGB9)
- Escherichia coli O45:K1 (strain S88 / ExPEC): nanA (B7MBY7)
- Escherichia coli O6:H1 (strain CFT073 / ATCC 700928 / UPEC): nanA1 (Q8FD58), nanA2 (Q8FDU7)
- Escherichia coli O6:K15:H31 (strain 536 / UPEC): nanA (Q0TCP1)
- Escherichia coli O7:K1 (strain IAI39 / ExPEC): nanA (B7NKT6)
- Escherichia coli O8 (strain IAI1): nanA (B7M0T7)
- Escherichia coli O9:H4 (strain HS): nanA (A8A535)
- Escherichia fergusonii (strain ATCC 35469 / DSM 13698 / CCUG 18766 / IAM 14443 / JCM 21226 / LMG 7866 / NBRC 102419 / NCTC 12128 / CDC 0568-73): nanA (B7LRJ3)
- Fusobacterium nucleatum subsp. nucleatum (strain ATCC 25586 / DSM 15643 / BCRC 10681 / CIP 101130 / JCM 8532 / KCTC 2640 / LMG 13131 / VPI 4355): nanA (Q8RDN6)
- Gallus gallus (Chicken): NPL (Q5ZKD4)
- Haemophilus influenzae (strain ATCC 51907 / DSM 11121 / KW20 / Rd): nanA (P44539)
- Histophilus somni (strain 129Pt) (Haemophilus somnus): nanA (Q0I2T8)
- Histophilus somni (strain 2336) (Haemophilus somnus): nanA (B0UTI7)
- Homo sapiens (Human): NPL (Q9BXD5)
- Lactiplantibacillus plantarum (strain ATCC BAA-793 / NCIMB 8826 / WCFS1) (Lactobacillus plantarum): nanA (P59407)
- Mediterraneibacter gnavus (strain ATCC 29149 / DSM 114966 / JCM 6515 / VPI C7-9) (Ruminococcus gnavus): nanA (A7B555)
- Mus musculus (Mouse): Npl (Q9DCJ9)
- Pasteurella multocida (strain Pm70): nanA (Q9CKB0)
- Pongo abelii (Sumatran orangutan) (Pongo pygmaeus abelii): NPL (Q5RDY1)
- Rattus norvegicus (Rat): Npl (Q66H59)
- Rhizobium meliloti (strain 1021) (Ensifer meliloti) (Sinorhizobium meliloti): nanA (Q92WP0)
- Salmonella agona (strain SL483): nanA (B5F7J9)
- Salmonella arizonae (strain ATCC BAA-731 / CDC346-86 / RSK2980): nanA (A9MNY6)
- Salmonella choleraesuis (strain SC-B67): nanA (Q57JC9)
- Salmonella dublin (strain CT_02021853): nanA (B5FIR8)
- Salmonella enteritidis PT4 (strain P125109): nanA (B5R0L2)
- Salmonella gallinarum (strain 287/91 / NCTC 13346): nanA (B5RET7)
- Salmonella heidelberg (strain SL476): nanA (B4TJR3)
- Salmonella newport (strain SL254): nanA (B4T750)
- Salmonella paratyphi A (strain AKU_12601): nanA (B5BGP5)
- Salmonella paratyphi A (strain ATCC 9150 / SARB42): nanA (Q5PLE9)
- Salmonella paratyphi B (strain ATCC BAA-1250 / SPB7): nanA (A9N833)
- Salmonella paratyphi C (strain RKS4594): nanA (C0PZN4)
- Salmonella schwarzengrund (strain CVM19633): nanA (B4TWJ0)
- Salmonella typhi: nanA (Q8Z3F0)
- Salmonella typhimurium (strain LT2 / SGSC1412 / ATCC 700720): nanA (Q8ZLQ6)
- Shigella boydii serotype 18 (strain CDC 3083-94 / BS512): nanA (B2U1V9)
- Shigella boydii serotype 4 (strain Sb227): nanA (Q31W94)
- Shigella dysenteriae serotype 1 (strain Sd197): nanA (Q32BB4)
- Shigella flexneri: nanA (P0A6L6)
- Shigella flexneri serotype 5b (strain 8401): nanA (Q0T065)
- Shigella sonnei (strain Ss046): nanA (Q3YX23)
- Staphylococcus aureus (strain COL): nanA (Q5HJ53)
- Staphylococcus aureus (strain JH1): nanA (A6TY99)
- Staphylococcus aureus (strain JH9): nanA (A5IPI2)
- Staphylococcus aureus (strain MRSA252): nanA (Q6GK01)
- Staphylococcus aureus (strain MSSA476): nanA (Q6GCF6)
- Staphylococcus aureus (strain MW2): nanA (Q8NYC7)
- Staphylococcus aureus (strain Mu3 / ATCC 700698): nanA (A7WXZ2)
- Staphylococcus aureus (strain Mu50 / ATCC 700699): nanA (P63949)
- Staphylococcus aureus (strain N315): nanA (P99123)
- Staphylococcus aureus (strain NCTC 8325 / PS 47): nanA (Q2G160)
- Staphylococcus aureus (strain Newman): nanA (A6QDU7)
- Staphylococcus aureus (strain USA300 / TCH1516): nanA (A8YZD9)
- Staphylococcus aureus (strain USA300): nanA (Q2FJU9)
- Staphylococcus aureus (strain bovine RF122 / ET3-1): nanA (Q2YVB1)
- Staphylococcus carnosus (strain TM300): nanA (B9DIJ2)
- Staphylococcus haemolyticus (strain JCSC1435): nanA (Q4L9T4)
- Sus scrofa (Pig): NPL (Q9BEC7)
- Xenopus laevis (African clawed frog): npl-a (Q3B8E8), npl-b (Q5XGL8)
- Xenopus tropicalis (Western clawed frog) (Silurana tropicalis): npl (Q5M905)

This is EC 4.1.3.3, N-acetylneuraminate lyase.
Other names: N-acetylneuraminate pyruvate-lyase; N-acetylneuraminic acid aldolase
Class: Lyases (EC 4.-.-.-) > Carbon-carbon lyases (EC 4.1.-.-) > Oxo-acid-lyases (EC 4.1.3.-)
Comments:
- This enzyme is involved in the degradation of N-acetylneuraminate.
- It is specific for the open form of the sugar.
- It also acts on N-glycoloylneuraminate and on O-acetylated sialic acids, other than 4-O-acetylated derivatives.
